Curated chemical-gene interactions, Comparative Toxicogenomics Database
Organism: Homo sapiens

Effects on cell and tissue processes:
- the compound inhibits the reaction [[osteum affects triglyceride metabolic process] which results in increased abundance of Triglycerides], in Hep G2 Cells (PMID 33596472)

Compound: Jiangzhining extract (MeSH C540314)
